Drug: Bupranolol (INN)
KEGG drug D07590

Properties:
- Formula: C14H22ClNO2
- Exact mass: 271.1339
- Mol weight: 271.78

Efficacy:
- Antiglaucoma, beta-Adrenergic receptor antagonist

Targets:
- ADRB

Pathways of the targets:
- Calcium signaling pathway (hsa04020)
- Neuroactive ligand-receptor interaction (hsa04080)
- Adrenergic signaling in cardiomyocytes (hsa04261)

Interactions:
- Drug interaction

Class:
- Cardiovascular agent
- DG01466  Adrenergic receptor antagonist
- DG01464  beta-Adrenergic receptor antagonist (Beta blocker)

Classification:
- Anatomical Therapeutic Chemical (ATC) classification > C CARDIOVASCULAR SYSTEM > C07 BETA BLOCKING AGENTS > C07A BETA BLOCKING AGENTS > C07AA Beta blocking agents, non-selective > C07AA19 Bupranolol
- Drug groups > Cardiovascular agent > DG01466  Adrenergic receptor antagonist > DG01464  beta-Adrenergic receptor antagonist (Beta blocker) > DG00311  Bupranolol
- Target-based classification of drugs > G Protein-coupled receptors > Rhodopsin family > Adrenaline > ADRB

Comment:
- Propranolol derivative
- ATC code: C07AA19
- Chemical structure group: DG00311

Cross-references:
- CAS: 14556-46-8
- PubChem: 51091902
- LigandBox: D07590
- NIKKAJI: J8.508A
